Text mining of the figure suggests these Homo sapiens genes: EGFR, KIT, RET, PTEN, BRAF, MTOR

Caption: This figure schematically shows the tyrosine kinase receptors, such as RET, EGFR, FGFR, MET, KIT, VEGFR, PDGFR, and some of their downstream effectors. The two most important oncogenic signaling pathways are PI3K/AKT/mTOR and Ras/Raf/MEK/ERK. The activation of the pathways may transduce different transcription factors and induce tumor and endothelial cell proliferation, survival, migration, with subsequent tumor growth, lymphangiogenesis/angiogenesis, and metastasis. Moreover, the main tyrosine kinase inhibitors and their targets are shown.
Paper: Cellular Signaling Pathway Alterations and Potential Targeted Therapies for Medullary Thyroid Carcinoma. Serena Giunti, et al. Int J Endocrinol. 2013;2013:803171. PMC3594951, F1
Pathway figure: This figure schematically shows the tyrosine kinase receptors, such as RET, EGFR, FGFR, MET, KIT, VEGFR, PDGFR, and some of their downstream effectors
